Text mining of the figure suggests these Homo sapiens genes: CTRL, IGLL1, MET, MATN1, MAX, MFAP1

Caption: Chronic metformin treatment results in increased plasma levels of purine metabolites. Male HFD DIO C57BL/6 mice (21 weeks old, 17 weeks on HFD) were fed using control HFD, HFD formulated with 200 mg/kg R118, or HFD formulated with 5 g/kg metformin (n = 12/group). After five weeks of treatment, liver, skeletal muscle, adipose tissue, and plasma were collected for half of the mice in each group (max cmp). For the remaining mice, compound-formulated HFD was replaced with control HFD for 24 hours (washout), followed by similar sample collection. Detected changes in plasma purine metabolites for both R118 and metformin-treated mice are shown relative to control HFD in heatmap format, along with a schematic illustrating the purine catabolism pathway. Intermediates highlighted using red boxes are significantly elevated in metformin washout samples.
Paper: Global metabolite profiling of mice with high-fat diet-induced obesity chronically treated with AMPK activators R118 or metformin reveals tissue-selective alterations in metabolic pathways. Yonchu Jenkins, et al. BMC Res Notes. 2014;7:674. PMC4182811, F6
Pathway figure: Chronic metformin treatment results in increased plasma levels of purine metabolites
